Organism: Homo sapiens
Modification: phosphorylation

Substrates and sites (the sources may list a subunit or partner of the modifying enzyme):
- FYN: Tyr531 [KEA, NCI-PID, SIGNOR; PMID 1985196, 11909961, 1464315]
- JAK1: Tyr1034 [SIGNOR; PMID 11201744]; Tyr1035 [SIGNOR; PMID 11201744]
- JAK2: Tyr1007 [SIGNOR; PMID 11201744]; Tyr1008 [SIGNOR; PMID 11201744]
- LCK: Tyr394 [NCI-PID, REACH, SIGNOR; PMID 11259588, 20346773, 2141684, 2548204]; Tyr505 [KEA, NCI-PID, Reactome, SIGNOR; PMID 15743820, 10360179, 11259588, 11827988, 17719247, 19290918, 20346773, 2141684, 21543337, 2548204]
- LYN: Tyr397 [NCI-PID, SIGNOR; PMID 10415030, 7499277]; Tyr508 [SIGNOR; PMID 10415030]
- SKAP1: Tyr232 [SIGNOR; PMID 11909961]
- TYK2: Tyr1054 [SIGNOR; PMID 11201744]; Tyr1055 [SIGNOR; PMID 11201744]

Enzyme: PTPRC
Protein name: Receptor-type tyrosine-protein phosphatase C